MNXR95382: Aconitate isomerase (spontaneous)

Reaction: cis-aconitate = trans-aconitate
Mass and charge balanced.
EC numbers: 5.3.3.7 (aconitate Delta-isomerase)

The same reaction in each source database:
- BiGG ACONIs (Aconitate isomerase (spontaneous)): Cis-Aconitate = Trans-Aconitate
- KEGG R02244 (trans-aconitate delta2-delta3-isomerase): trans-Aconitate <=> cis-Aconitate
- MetaCyc ACONITATE-DELTA-ISOMERASE-RXN: trans-aconitate <=> cis-aconitate
- Rhea 17265: trans-aconitate = cis-aconitate
- SABIO-RK 2214: trans-Aconitate = cis-Aconitate
- ModelSEED rxn01606 (trans-Aconitate delta2-delta3-isomerase; R02244; aconitate delta-isomerase; aconitate delta2-delta3-isomerase; aconitate isomerase; aconitate isomerase (spontaneous)): trans-Aconitate = cis-Aconitate
